MNXR184398: sulfhydrogenase

Reaction: H2 = hydrogen sulfide
Not balanced or not checked.
Compounds:
- H2 (MNXM1108018; chebi:18276), H2, charge 0, SMILES [H][H]
- hydrogen sulfide (MNXM1366460; chebi:29919), HS, charge -1, SMILES [H][S-]
EC numbers: 1.12.98.4 (sulfhydrogenase)

The same reaction in each source database:
- ModelSEED rxn42066: H2 = H2S
